5,12,20-trihydroxy-6,8,10,14-eicosatetraenoic acid
Rattus norvegicus, Comparative Toxicogenomics Database, MeSH C031571

Effects on cell and tissue processes:
- [Tetrachlorodibenzodioxin results in increased regulation of fatty acid metabolic process] which results in decreased abundance of 5,12,20-trihydroxy-6,8,10,14-eicosatetraenoic acid, in Liver (PMID 28487374)
- [Tetrachlorodibenzodioxin results in increased regulation of fatty acid metabolic process] which results in decreased abundance of 5,12,20-trihydroxy-6,8,10,14-eicosatetraenoic acid, in Serum (PMID 28487374)
